ZDHHC8: pathway-derived functional interactions
Reactome functional interaction network. Organism: Homo sapiens.

ZDHHC8 acts on [catalysis] ABCA1.